FZD7: pathway-derived functional interactions
Reactome functional interaction network. Organism: Homo sapiens.

- FZD7 acts on [activation, catalysis, same complex, shared input] DVL2.
- FZD7 acts on [activation, catalysis] DVL1, DVL3.
- FZD7 acts on [catalysis] CTNNB1, MAPK8.
- FZD7 is functionally linked, without direction, to [same complex, shared input] CYBA, LRP5, LRP6, NOX1, NOXA1, NOXO1, RAC1, SDC4, WNT1, WNT10A, WNT10B, WNT11, WNT16, WNT2, WNT2B, WNT3, WNT3A, WNT4, WNT5A, WNT5B, WNT6, WNT7A, WNT7B, WNT8A, WNT8B, WNT9A, WNT9B.
- FZD7 is functionally linked, without direction, to [same complex] ROR2.